Biosynthesis of Prolinolexin in Streptomyces sp. 

Organism: Streptomyces sp.  (NCBI taxon 1931)
Biosynthetic class: NRPS, Type I
Locus: OL452062.1, positions 1-64656. Evidence linking the locus to the compound: Heterologous expression [PMID 36068239]
Annotation: completeness complete, quality high, entry pending.

Compounds
Prolinolexin: C43H74N6O9, 818.5517 Da; class Linear; moieties prolinol; SMILES C=C(NC(=O)C(C(C)C)N(C)C(=O)CCCCCCCCCCCCC(C)C)C(=O)N1CCCC1C(=O)NC(C)C(=O)NC(CCC(=O)O)C(=O)N1CCCC1CO; structure evidence: NMR [doi:10.1038/s41467-022-32858-0]; database ids npatlas:NPA036418

Genes, in cluster order
UUG66841.1 (303 aa, + strand): Plx1
UUG66835.1 (463 aa, - strand): Plx2. predicted role: biosynthetic, additional
UUG66858.1 (189 aa, + strand): Plx3. predicted role: regulatory
UUG66849.1 (230 aa, + strand): Plx4. predicted role: transport
UUG66833.1 (781 aa, + strand): Plx5
UUG66840.1 (326 aa, - strand): Plx6. predicted role: regulatory
UUG66838.1 (364 aa, - strand): Plx7
UUG66857.1 (190 aa, - strand): Plx8
UUG66848.1 (247 aa, - strand): Plx9. predicted role: biosynthetic, additional; domain order PKS_KR
UUG66859.1 (186 aa, + strand): Plx10. predicted role: regulatory
UUG66868.1 (69 aa, + strand): Plx11
UUG66865.1 (116 aa, + strand): Plx12
UUG66861.1 (159 aa, - strand): Plx13
UUG66842.1 (300 aa, + strand): Plx14. predicted role: biosynthetic, additional; domains PF00561, Abhydrolase_6
UUG66846.1 (263 aa, + strand): Plx15. predicted role: biosynthetic, additional; domains PhyH
UUG66851.1 (209 aa, - strand): Plx16
UUG66864.1 (144 aa, - strand): Plx17
UUG66843.1 (287 aa, + strand): Plx18. predicted role: biosynthetic, additional; domain order NAD_binding_4
UUG66830.1 (5243 aa, + strand): Plx19. predicted role: biosynthetic; domain order Condensation_Starter - AMP-binding - nMT - PCP - Condensation_LCL - AMP-binding - PCP - Cglyc - AMP-binding - PCP - Condensation_LCL - AMP-binding - PCP - Epimerization - TIGR01720 - NRPS-COM_Cterm
UUG66831.1 (2975 aa, + strand): Plx20. predicted role: biosynthetic; domain order NRPS-COM_Nterm - Cglyc - AMP-binding - PCP - Epimerization - TIGR01720 - Cglyc - AMP-binding - PCP - TD
UUG66867.1 (77 aa, + strand): Plx21. predicted role: biosynthetic, additional
UUG66837.1 (373 aa, + strand): Plx22. predicted role: other
UUG66863.1 (147 aa, + strand): Plx23
UUG66856.1 (191 aa, - strand): Plx24
UUG66836.1 (390 aa, + strand): Plx25. predicted role: biosynthetic, additional; domains PF00561, Abhydrolase_6
UUG66847.1 (251 aa, - strand): Plx26
UUG66862.1 (151 aa, - strand): Plx27
UUG66853.1 (197 aa, - strand): Plx28. predicted role: regulatory
UUG66832.1 (1443 aa, - strand): Plx29. predicted role: regulatory
UUG66834.1 (619 aa, + strand): Plx30. predicted role: other
UUG66860.1 (178 aa, + strand): Plx31
UUG66866.1 (116 aa, - strand): Plx32
UUG66850.1 (223 aa, + strand): Plx33
UUG66854.1 (197 aa, - strand): Plx34. predicted role: biosynthetic, additional; domains PALP
UUG66852.1 (198 aa, + strand): Plx35
UUG66855.1 (192 aa, - strand): Plx36
UUG66845.1 (267 aa, + strand): Plx37
UUG66844.1 (276 aa, + strand): Plx38. predicted role: other
UUG66839.1 (336 aa, + strand): Plx39

Enzyme order: plx19/plx20 => prolinolexin [doi:10.1038/s41467-022-32858-0]

References: PMID 36068239, doi:10.1038/s41467-022-32858-0